HocS hydrolysis of O-acylcarnitine, short chain (hocS, PA5384)

Organism: Pseudomonas aeruginosa PAO1
Location: Cytoplasmic
General function: metabolic process
Specific function: acylcarnitine hydrolase activity, hydrolase activity